Dihydrotestosterone
organism not stated, Comparative Toxicogenomics Database, MeSH D013196

Dihydrotestosterone affects the localization of protein:
- AR (PMID 12805653)

Dihydrotestosterone binds to protein:
- AR (PMID 17723170)

Dihydrotestosterone results in increased activity of protein:
- AR (PMID 15956332)

Dihydrotestosterone results in increased expression of mRNA:
- KLK3 (PMID 15955889)

Dihydrotestosterone results in decreased expression of mRNA:
- PTEN (PMID 20729295)

Interactions in context:
- AKR1C2 protein results in decreased activity of Dihydrotestosterone (PMID 19320734)
- 9-hydroxy-6,7-dimethoxydalbergiquinol inhibits the reaction [Dihydrotestosterone binds to AR protein] (PMID 9423292)
- bicalutamide inhibits the reaction [Dihydrotestosterone binds to AR protein] (PMID 21036700)
- bisphenol A affects the reaction [Dihydrotestosterone affects the localization of AR protein] (PMID 12805653)
- cypermethrin inhibits the reaction [Dihydrotestosterone promotes the reaction [AR protein binds to AR protein]] (PMID 22172556)
- cypermethrin inhibits the reaction [[Dihydrotestosterone promotes the reaction [AR protein binds to AR protein]] which results in increased activity of AR protein] (PMID 22172556)
- cypermethrin inhibits the reaction [Dihydrotestosterone results in increased activity of AR protein] (PMID 22172556)
- decursin inhibits the reaction [Dihydrotestosterone binds to AR protein] (PMID 17723170)
- Dihydrotestosterone binds to and results in increased activity of AR protein (PMID 17189428, 18559427, 21705451)
- Dihydrotestosterone promotes the reaction [AR protein binds to AR protein] (PMID 22172556)
- [Dihydrotestosterone promotes the reaction [AR protein binds to AR protein]] which results in increased activity of AR protein (PMID 22172556)
- Genistein promotes the reaction [Dihydrotestosterone results in increased activity of AR protein] (PMID 20488240)
- nilutamide inhibits the reaction [Dihydrotestosterone promotes the reaction [AR protein binds to AR protein]] (PMID 22172556)
- nilutamide inhibits the reaction [[Dihydrotestosterone promotes the reaction [AR protein binds to AR protein]] which results in increased activity of AR protein] (PMID 22172556)
- nilutamide inhibits the reaction [Dihydrotestosterone results in increased activity of AR protein] (PMID 22172556)
- nonylphenol affects the reaction [Dihydrotestosterone affects the localization of AR protein] (PMID 12805653)
- pentabrominated diphenyl ether 100 inhibits the reaction [Dihydrotestosterone results in increased activity of AR protein] (PMID 20488240)
- Valproic Acid inhibits the reaction [Dihydrotestosterone binds to and results in increased activity of AR protein] (PMID 23892311)
- Valproic Acid metabolite inhibits the reaction [Dihydrotestosterone binds to and results in increased activity of AR protein] (PMID 23892311)
- vinclozolin inhibits the reaction [Dihydrotestosterone results in increased activity of AR protein] (PMID 20488240)
- HSD17B6 protein results in increased chemical synthesis of Dihydrotestosterone (PMID 21705451)
- Cyproterone Acetate inhibits the reaction [Dihydrotestosterone results in increased expression of KLK3 mRNA] (PMID 15955889)
- Diethylstilbestrol inhibits the reaction [Dihydrotestosterone results in increased expression of KLK3 mRNA] (PMID 15955889)
- Estradiol inhibits the reaction [Dihydrotestosterone results in increased expression of KLK3 mRNA] (PMID 15955889)
- Fulvestrant inhibits the reaction [Dihydrotestosterone results in increased expression of KLK3 mRNA] (PMID 15955889)
- Dihydrotestosterone inhibits the reaction [Resveratrol results in increased expression of PTEN mRNA] (PMID 20729295)
- SRD5A1 protein results in increased chemical synthesis of Dihydrotestosterone (PMID 21688280)
- [Finasteride results in decreased activity of SRD5A2 protein] which results in decreased chemical synthesis of Dihydrotestosterone (PMID 20564326)

Effects on cell and tissue processes:
- Dihydrotestosterone results in increased positive regulation of intracellular estrogen receptor signaling pathway (PMID 30192161)
